Ltbp1 (MGI:MGI:109151)
GO-CAM causal activity model. Organism: Mus musculus.

Annotated activities:
- Ltbp1 acts causally upstream of or within coronary vasculature development [mutant phenotype: PMID 25807483]
- Ltbp1 acts causally upstream of or within aorta development [mutant phenotype: PMID 25807483]
- Ltbp1 acts causally upstream of or within ventricular septum development [mutant phenotype: PMID 25807483]
- Ltbp1 acts causally upstream of or within transforming growth factor beta receptor signaling pathway [author statement supported by traceable reference: PMID 7730318]
Other statements:
- Ltbp1 (located in extracellular matrix) [direct assay: PMID 9008713]